MNXR203783: reaction in the MetaNetX namespace

Reaction: 3,3',5'-triiodo-L-thyronine + AH2 = iodide + A + 3',5'-diiodo-L-thyronine
Not balanced or not checked.
Compounds:
- 3,3',5'-triiodo-L-thyronine (MNXM1102093; chebi:57261), C15H12I3NO4, charge 0, SMILES [NH3+][C@@H](CC1=CC(I)=C(OC2=CC(I)=C(O)C(I)=C2)C=C1)C(=O)[O-]
- AH2 (MNXM1105763; chebi:17499), H4*, charge 0, SMILES [H][*]([H])([H])[H]
- iodide (MNXM1371248; chebi:16382), I, charge -1, SMILES [I-]
- A (MNXM35; chebi:13193), H4*, charge 0, SMILES [H][*]([H])([H])[H]
- 3',5'-diiodo-L-thyronine (MNXM741807; chebi:195762), C15H13I2NO4, charge 0, SMILES [NH3+][C@@H](CC1=CC=C(OC2=CC(I)=C(O)C(I)=C2)C=C1)C(=O)[O-]

The same reaction in each source database:
- Rhea 83775: 3',5'-diiodo-L-thyronine + iodide + A + H(+) = 3,3',5'-triiodo-L-thyronine + AH2
